An essential EBV latent antigen 3C binds Bcl6 for targeted degradation and cell proliferation
An essential EBV latent antigen 3C binds Bcl6 for targeted degradation and cell proliferation. Yonggang Pei, et al. PLoS Pathog. 2017 Jul;13(7):e1006500. PMC5524291, F9

EBNA3C interacts with Bcl6 protein and enhances its degradation through the ubiquitin-dependent pathway. Furthermore, EBNA3C also inhibits Bcl6 promoter transcription activity by recruiting IRF4. Finally, the EBNA3C-mediated Bcl6 downregulation contributes to cellular proliferation through regulation of its downstream signaling pathway (Bcl2 and CCND1), thus promoting oncogenic transformation in EBV infected cells.

Candidate Homo sapiens genes, from OCR of the figure and alias matching: IRF4, BCL2, BCL6, CCND1
